Swainston2016 - Reconstruction of human metabolic network (Recon 2.2) (BioModels MODEL1603150001): Fatty acid oxidation (part 1 of 8)
Organism: Homo sapiens
809 reactions and 87 genes.

1. aldehyde dehydrogenase (pristanal, NAD) (ALDD21)
   water + NAD(1-) + Pristanal c -> 2 proton + NADH(2-) + pristanic acid  (cytoplasm)
   Genes: ALDH3A2
   Evidence: PMID 11591435, 8528251

2. RE0512 (RE0512C), EC 1.1.1.35
   NAD(1-) + (3S)-3-hydroxylinoleoyl-CoA <-> proton + NADH(2-) + 3-oxolinoleoyl-CoA  (cytoplasm)
   Evidence: PMID 7846063

3. RE1525 (RE1525C), EC 1.1.1.35
   NAD(1-) + (3S)-3-hydroxy-cis,cis-palmito-7,10-dienoyl-CoA <-> proton + NADH(2-) + 3-oxo-cis,cis-7,10-hexadecadienoyl-CoA  (cytoplasm)
   Evidence: PMID 10407780, 7775433

4. RE1526 (RE1526C), EC 1.1.1.35
   NAD(1-) + 3(S)-hydroxy-5Z,8Z-tetradecadienoyl-CoA <-> proton + NADH(2-) + 3-oxo-cis,cis-5,8-tetradecadienoyl-CoA  (cytoplasm)
   Evidence: PMID 11451959

5. RE1527 (RE1527C), EC 1.1.1.35
   NAD(1-) + (3S)-3-hydroxydodec-cis-6-enoyl-CoA <-> proton + NADH(2-) + 3-oxolaur-6-cis-enoyl-CoA  (cytoplasm)
   Evidence: PMID 11451959

6. RE2908 (RE2908C), EC 1.1.1.35
   NAD(1-) + (S)-3-hydroxypalmitoleoyl-CoA <-> proton + NADH(2-) + 3-oxopalmitoleoyl-CoA  (cytoplasm)
   Evidence: PMID 11427448, 7923814, 8319713, 9920399

7. RE2909 (RE2909C), EC 1.1.1.35
   NAD(1-) + cis-(3S)-hydroxytetradec-7-enoyl-CoA <-> proton + NADH(2-) + 3-oxomyrist-7-enoyl-CoA  (cytoplasm)
   Evidence: PMID 11427448, 7923814, 8319713, 9920399

8. RE2910 (RE2910C), EC 1.1.1.35
   NAD(1-) + 3(S)-3-hydroxydodecen-(5Z)-oyl-CoA <-> proton + NADH(2-) + 3-oxolaur-cis-5-enoyl-CoA  (cytoplasm)
   Evidence: PMID 11427448

9. RE3250 (RE3250C), EC 1.1.1.35
   NAD(1-) + 24(R),25(R)-varanoyl-CoA <-> proton + NADH(2-) + 3alpha,7alpha,12alpha-trihydroxy-24-oxo-5beta-cholestan-26-oyl-CoA(4-)  (cytoplasm)
   Evidence: PMID 10709654

10. fatty-acid--CoA ligase (FACOAL191), EC 6.2.1.3
   ATP(4-) + coenzyme A(4-) + pristanic acid -> AMP(2-) + diphosphate(3-) + pristanoyl-CoA  (cytoplasm)
   Genes: SLC27A2
   Evidence: PMID 11591435
   Note: current models suggest COAL activity occurs on outer peroxisomal membrane NJ

11. fatty-acid--CoA ligase (FACOAL150), EC 6.2.1.3
   ATP(4-) + coenzyme A(4-) + pentadecanoic acid <-> AMP(2-) + diphosphate(3-) + pentadecanoyl Coenzyme A  (cytoplasm)
   Genes: ACSL4 or ACSL1 or ACSL3 or ACSL3 or ACSL6 or ACSL6
   Evidence: PMID 15292367

12. fatty-acid--CoA ligase (FACOAL170), EC 6.2.1.3
   ATP(4-) + coenzyme A(4-) + margarate <-> AMP(2-) + diphosphate(3-) + heptadecanoyl coa  (cytoplasm)
   Genes: ACSL4 or ACSL1 or ACSL3 or ACSL3 or ACSL6 or ACSL6
   Evidence: PMID 15292367

13. fatty-acid--CoA ligase (FACOAL1812), EC 6.2.1.3
   ATP(4-) + coenzyme A(4-) + trans-vaccenate <-> AMP(2-) + diphosphate(3-) + (11E)-octadecenoyl-CoA(4-)  (cytoplasm)
   Genes: ACSL1
   Evidence: PMID 15292367

14. fatty-acid--CoA ligase (FACOAL1813), EC 6.2.1.3
   ATP(4-) + coenzyme A(4-) + elaidate <-> AMP(2-) + diphosphate(3-) + trans-2-octadecenoyl-CoA  (cytoplasm)
   Genes: ACSL1
   Evidence: PMID 15292367

15. fatty-acid--CoA ligase (FACOAL1821), EC 6.2.1.3
   ATP(4-) + coenzyme A(4-) + linoleate <-> AMP(2-) + diphosphate(3-) + linoleoyl-CoA  (cytoplasm)
   Genes: ACSBG2 or ACSL1 or ACSL3 or ACSL4
   Evidence: PMID 15292367

16. fatty-acid--CoA ligase (FACOAL1822), EC 6.2.1.3
   ATP(4-) + coenzyme A(4-) + linoelaidic acid (all trans C18:2) <-> AMP(2-) + diphosphate(3-) + linoelaidyl coenzyme A  (cytoplasm)
   Genes: ACSL1
   Evidence: PMID 15292367

17. fatty-acid--CoA ligase (FACOAL1831), EC 6.2.1.3
   ATP(4-) + coenzyme A(4-) + gamma-linolenate <-> AMP(2-) + diphosphate(3-) + gamma-linolenoyl-CoA(4-)  (cytoplasm)
   Genes: ACSL6 or ACSL5 or ACSBG2 or ACSL1 or ACSL3 or ACSL4
   Evidence: PMID 15292367

18. fatty-acid--CoA ligase (FACOAL1832), EC 6.2.1.3
   ATP(4-) + coenzyme A(4-) + alpha-linolenate <-> AMP(2-) + diphosphate(3-) + alpha-linolenoyl-CoA  (cytoplasm)
   Genes: ACSL1
   Evidence: PMID 15292367

19. fatty-acid--CoA ligase (FACOAL184), EC 6.2.1.3
   ATP(4-) + coenzyme A(4-) + all-cis-octadeca-6,9,12,15-tetraenoic acid <-> AMP(2-) + diphosphate(3-) + (6Z,9Z,12Z,15Z)-octadecatetraenoyl-CoA(4-)  (cytoplasm)
   Genes: ACSL1
   Evidence: PMID 15292367

20. fatty-acid--CoA ligase (FACOAL203), EC 6.2.1.3
   ATP(4-) + coenzyme A(4-) + all-cis-icosa-8,11,14-trienoate <-> AMP(2-) + diphosphate(3-) + all-cis-icosa-8,11,14-trienoyl-CoA  (cytoplasm)
   Genes: ACSL1
   Evidence: PMID 15292367

21. fatty-acid--CoA ligase (FACOAL2042), EC 6.2.1.3
   ATP(4-) + coenzyme A(4-) + icosatetraenoic acid <-> AMP(2-) + diphosphate(3-) + (8Z,11Z,14Z,17Z)-icosatetraenoyl-CoA(4-)  (cytoplasm)
   Genes: ACSL1
   Evidence: PMID 15292367
   Note: rev version so additional rxn doesn't need to be added to "unload" AA alternate to arachidonic acid (n-3 rather than n-6) NJ

22. fatty-acid--CoA ligase (FACOAL205), EC 6.2.1.3
   ATP(4-) + coenzyme A(4-) + all-cis-5,8,11,14,17-icosapentaenoate <-> AMP(2-) + diphosphate(3-) + (5Z,8Z,11Z,14Z,17Z)-icosapentaenoyl-CoA(4-)  (cytoplasm)
   Genes: ACSL1 or ACSL6
   Evidence: PMID 15292367

23. fatty-acid--CoA ligase (FACOAL206), EC 6.2.1.3
   ATP(4-) + coenzyme A(4-) + phytanate <-> AMP(2-) + diphosphate(3-) + phytanoyl-CoA(4-)  (cytoplasm)
   Genes: SLC27A2

24. fatty-acid--CoA ligase (FACOAL224), EC 6.2.1.3
   ATP(4-) + coenzyme A(4-) + all-cis-docosa-7,10,13,16-tetraenoic acid <-> AMP(2-) + diphosphate(3-) + (7Z,10Z,13Z,16Z)-docosatetraenoyl-CoA(4-)  (cytoplasm)
   Genes: ACSL1
   Evidence: PMID 15292367

25. carnitine O-palmitoyltransferase (ADRNCPT1), EC 2.3.1.21
   (7Z,10Z,13Z,16Z)-docosatetraenoyl-CoA(4-) + (R)-carnitine -> coenzyme A(4-) + Adrenyl carnitine  (cytoplasm)
   Genes: CPT1C or CPT1A or CPT1B

26. transport into the mitochondria (carnitine) (ADRNCRNt)
   Adrenyl carnitine [cytoplasm] -> Adrenyl carnitine [mitochondrion]
   Genes: SLC25A20

27. carnitine transferase (ADRNCPT2)
   coenzyme A(4-) + Adrenyl carnitine -> (7Z,10Z,13Z,16Z)-docosatetraenoyl-CoA(4-) + (R)-carnitine  (mitochondrion)
   Genes: CPT2

28. Beta oxidation of long chain fatty acid (FAOXC2242046m), EC 4.2.1.74
   water + coenzyme A(4-) + NAD(1-) + FAD + (7Z,10Z,13Z,16Z)-docosatetraenoyl-CoA(4-) -> proton + NADH(2-) + acetyl-CoA(4-) + FADH2(2-) + arachidonoyl-CoA(4-)  (mitochondrion)
   Genes: (ACAD9 and HADHA and HADHB) or (ACAD11 and HADHA and HADHB) or (HADHA and HADHB and ACADL) or (HADHA and HADHB and ACADVL)
   Note: _1 round beta ox peroxisomal (very long chain FA) c22:4,n-6 -> c20:4, n-6 - final '6' in abbreviation indicates omega6 FA 4 step FAO lumped for 2 rounds also includes EC 1.1.1.35, 1.1.1.211, 1.3.3.6, 4.2.1.17, 4.2.1.74 NJ

29. Acetyl-Coa carboxylase, beta isoform (ACCOACm), EC 6.4.1.2
   acetyl-CoA(4-) + ATP(4-) + hydrogencarbonate -> proton + ADP(3-) + malonyl-CoA(5-) + hydrogenphosphate  (mitochondrion)
   Genes: ACACB
   Evidence: PMID 10677481
   Note: TDV (9/14/2004)

30. Malonyl-CoA Decarboxylase, mitochondrial (MCDm), EC 4.1.1.9
   proton + malonyl-CoA(5-) -> carbon dioxide + acetyl-CoA(4-)  (mitochondrion)
   Genes: MLYCD
   Evidence: PMID 12123667, 12955715
   Note: TDV (9/14/2004) added "m" to denote compartmentalization - NCD

31. carnitine O-aceyltransferase, mitochondrial (CSNATm), EC 2.3.1.7
   coenzyme A(4-) + O-acetyl-L-carnitine <-> acetyl-CoA(4-) + (R)-carnitine  (mitochondrion)
   Genes: CRAT
   Evidence: PMID 3759988

32. Octanoyl-CoA:acetyl-CoA C-acyltransferase Fatty acid elongation in mitochondria / Fatty acid metabolism EC:2.3.1.16 (r0634)
   acetyl-CoA(4-) + octanoyl-CoA(4-) <-> coenzyme A(4-) + 3-oxodecanoyl-CoA  (mitochondrion)
   Genes: ACAA2 or (HADHA and HADHB)
   Evidence: PMID 1121274, 1679347, 3194209, 6378901, 8241273

33. (S)-Hydroxydecanoyl-CoA:NAD+ oxidoreductase Fatty acid elongation in mitochondria / Fatty acid metabolism EC:1.1.1.35 EC:1.1.1.211 (r0726)
   NAD(1-) + (S)-3-hydroxydecanoyl-CoA(4-) <-> proton + NADH(2-) + 3-oxodecanoyl-CoA  (mitochondrion)
   Genes: HADH or (HADHA and HADHB)
   Evidence: PMID 10231530, 10329704, 1550553, 1651711, 7150615, 8188243, 8687463, 9553139

34. (S)-3-Hydroxydodecanoyl-CoA:NAD+ oxidoreductase Fatty acid elongation in mitochondria / Fatty acid metabolism EC:1.1.1.35 EC:1.1.1.211 (r0722)
   NAD(1-) + (S)-3-hydroxylauroyl-CoA(4-) <-> proton + NADH(2-) + 3-oxolauroyl-CoA  (mitochondrion)
   Genes: HADH or (HADHA and HADHB)
   Evidence: PMID 10231530, 10329704, 1550553, 1651711, 7150615, 8188243, 8687463, 9553139

35. Decanoyl-CoA:acetyl-CoA C-acyltransferase Fatty acid elongation in mitochondria / Fatty acid metabolism EC:2.3.1.16 (r0724)
   acetyl-CoA(4-) + decanoyl-CoA(4-) <-> coenzyme A(4-) + 3-oxolauroyl-CoA  (mitochondrion)
   Genes: ACAA2 or (HADHA and HADHB)
   Evidence: PMID 1121274, 1679347, 3194209, 6378901, 8241273

36. carnitine acyltransferase II (ARACHCPT2)
   coenzyme A(4-) + arachidyl carnitine -> (R)-carnitine + icosanoyl-CoA  (mitochondrion)
   Genes: CPT2

37. fatty acid beta oxidation(C20-->C18)m (FAOXC200180m), EC 4.2.1.74
   water + coenzyme A(4-) + NAD(1-) + FAD + icosanoyl-CoA -> proton + NADH(2-) + acetyl-CoA(4-) + FADH2(2-) + stearoyl-CoA(4-)  (mitochondrion)
   Genes: (ACAD9 and HADHA and HADHB) or (ACAD11 and HADHA and HADHB) or (HADHA and HADHB and ACADL) or (HADHA and HADHB and ACADVL)
   Note: c20:0 -> c18:0 4 step FAO lumped also includes EC 1.1.1.35, 1.1.1.211, 1.3.3.6, 4.2.1.17, 4.2.1.74 NJ

38. EC:2.3.1.16 (r1481), EC 2.3.1.86
   coenzyme A(4-) + 3-oxooleoyl-CoA <-> acetyl-CoA(4-) + palmitoleoyl-CoA(4-) + 4 proton  (mitochondrion)
   Genes: ACAA2 or (HADHA and HADHB)

39. Palmitoyl-CoA:L-carnitine O-palmitoyltransferase Fatty acid metabolism EC:2.3.1.21 (r0446)
   (R)-carnitine + palmitoleoyl-CoA(4-) <-> coenzyme A(4-) + O-palmitoleoylcarnitine  (mitochondrion)
   Evidence: PMID 1735445, 1988962, 2355017, 6361812, 7892212

40. carnitine acyltransferase II (C160CPT2), EC 2.3.1.21
   coenzyme A(4-) + O-palmitoyl-L-carnitine -> (R)-carnitine + palmitoyl-CoA(4-)  (mitochondrion)
   Genes: CPT2
   Evidence: PMID 1528846, 1988962

41. carnitine O-aceyltransferase, mitochondrial (CSNAT2m), EC 2.3.1.7
   coenzyme A(4-) + O-propanoylcarnitine <-> propionyl-CoA(4-) + (R)-carnitine  (mitochondrion)
   Genes: CRAT
   Evidence: PMID 11257506, 3759988

42. 2,6 dimethylheptanoly CoA carnitine transferase (DMHPTCRNCPT2)
   coenzyme A(4-) + 2,6 dimethylheptanoyl carnitine <-> (R)-carnitine + 2,6-dimethylheptanoyl-CoA(4-)  (mitochondrion)
   Evidence: PMID 9819701
   Note: made reversible since Keq ~ 0.6. dmhptcoa is a special case because its biochemical fate has not be elucidated. NJ

43. DMNONCRNCPT2
   coenzyme A(4-) + O-(4,8-dimethylnonanoyl)carnitine <-> (R)-carnitine + 4,8 dimethylnonanoyl-CoA  (mitochondrion)
   Evidence: PMID 9299016, 9819701

44. Palmitoyl-CoA:L-carnitine O-palmitoyltransferase Fatty acid metabolism EC:2.3.1.21 (r0432)
   malonyl-CoA(5-) + (R)-carnitine + proton <-> coenzyme A(4-) + O-malonylcarnitine  (mitochondrion)
   Genes: CPT2 or CRAT
   Evidence: PMID 1735445, 1988962, 2355017, 6361812, 7892212

45. transport of Hexadecenoyl-CoA into mitochondrial matrix (C161CPT2)
   coenzyme A(4-) + O-palmitoleoylcarnitine -> (R)-carnitine + (E)-hexadec-2-enoyl-CoA(4-)  (mitochondrion)
   Genes: CPT2

46. transport of butyryl carnitine in the mitochondrial matrix for final hydrolysis (C4CRNCPT2)
   coenzyme A(4-) + O-butanoylcarnitine <-> butyryl-CoA(4-) + (R)-carnitine  (mitochondrion)
   Genes: CPT2
   Note: CPT-2 reaction

47. Facilitated diffusion (r1401)
   butyryl-CoA(4-) [mitochondrion] + (R)-carnitine [cytoplasm] -> (R)-carnitine [mitochondrion] + butyryl-CoA(4-) [cytoplasm]
   Evidence: PMID 14598172, 6361812, 8132483

48. production of butyrylcarnitine (C40CPT1)
   (R)-carnitine + butyryl-CoA(4-) <-> coenzyme A(4-) + O-butanoylcarnitine  (cytoplasm)
   Genes: CPT1C or CPT1A or CPT1B
   Evidence: PMID 18175080, 20591710

49. transport of butyryl carnitine into the extra cellular space (C4CRNe)
   O-butanoylcarnitine [cytoplasm] -> O-butanoylcarnitine [extracellular space]
   Note: elevated in SCAD, multiple coA dehydrogenase deficiency, GA-2, ethyl malonic encephalopathy, isobutyryl coa dehydrogenase deficiency, beta keto thiolase deficiency and formimino glutamic aciduria.

50. Acetyl-CoA ACP transacylase (ACOATA), EC 2.3.1.38
   acetyl-CoA(4-) + acyl-carrier protein <-> coenzyme A(4-) + acetyl-[acyl-carrier protein]  (cytoplasm)
   Genes: FASN
   Evidence: PMID 11756679, 15507492
   Note: tv rxn is now charge balanced; removed h - NCD

51. carnitine O-acetyltransferase (CSNATr), EC 2.3.1.7
   acetyl-CoA(4-) + (R)-carnitine <-> coenzyme A(4-) + O-acetyl-L-carnitine  (cytoplasm)
   Genes: CRAT
   Evidence: PMID 11257506, 7829107

52. carnitine fatty-acyl transferase (DMHPTCRNCPT1), EC 2.3.1.21
   (R)-carnitine + 2,6-dimethylheptanoyl-CoA(4-) <-> coenzyme A(4-) + 2,6 dimethylheptanoyl carnitine  (cytoplasm)
   Evidence: PMID 9819701
   Note: made reversible since Keq ~ 0.6. dmhptcoa is a special case because its biochemical fate has not be elucidated. NJ

53. DMNONCOACRNCPT1
   (R)-carnitine + 4,8 dimethylnonanoyl-CoA <-> coenzyme A(4-) + O-(4,8-dimethylnonanoyl)carnitine  (cytoplasm)
   Evidence: PMID 9299016, 9819701

54. fatty-acid--CoA ligase (myristate, n-C14:0) (FACOAL140i), EC 6.2.1.3
   ATP(4-) + coenzyme A(4-) + myristate -> AMP(2-) + diphosphate(3-) + myristoyl-CoA(4-)  (cytoplasm)
   Genes: ACSL3

55. fatty-acid--CoA ligase (FACOAL2251), EC 6.2.1.3
   ATP(4-) + coenzyme A(4-) + (4Z,7Z,10Z,13Z,16Z)-docosa-4,7,10,13,16-pentaenoic acid <-> AMP(2-) + diphosphate(3-) + docosa-4,7,10,13,16-pentaenoyl coenzyme A  (cytoplasm)
   Genes: ACSL1
   Evidence: PMID 15292367

56. fatty-acid--CoA ligase (FACOAL2252), EC 6.2.1.3
   ATP(4-) + coenzyme A(4-) + (7Z,10Z,13Z,16Z,19Z)-docosapentaenoic acid <-> AMP(2-) + diphosphate(3-) + (7Z,10Z,13Z,16Z,19Z)-docosapentaenoyl-CoA(4-)  (cytoplasm)
   Genes: ACSL1
   Evidence: PMID 15292367

57. fatty-acid--CoA ligase (FACOAL226), EC 6.2.1.3
   ATP(4-) + coenzyme A(4-) + (4Z,7Z,10Z,13Z,16Z,19Z)-docosahexaenoate <-> AMP(2-) + diphosphate(3-) + docosahexaenoyl-CoA(4-)  (cytoplasm)
   Genes: ACSL1
   Evidence: PMID 15292367

58. fatty-acid--CoA ligase (FACOAL244_1), EC 6.2.1.3
   ATP(4-) + coenzyme A(4-) + tetracosatetraenoic acid n-6 <-> AMP(2-) + diphosphate(3-) + tetracosatetraenoyl coenzyme A  (cytoplasm)
   Genes: ACSL1
   Evidence: PMID 15292367

59. fatty-acid--CoA ligase (FACOAL245_1), EC 6.2.1.3
   ATP(4-) + coenzyme A(4-) + tetracosapentaenoic acid, n-6 <-> AMP(2-) + diphosphate(3-) + (6Z,9Z,12Z,15Z,18Z)-tetracosapentaenoyl-CoA(4-)  (cytoplasm)
   Genes: ACSL1 or ACSL6
   Evidence: PMID 15292367

60. fatty-acid--CoA ligase (FACOAL245_2), EC 6.2.1.3
   ATP(4-) + coenzyme A(4-) + (6Z,9Z,12Z,15Z,18Z)-tetracosapentaenoate <-> AMP(2-) + diphosphate(3-) + (6Z,9Z,12Z,15Z,18Z)-tetracosapentaenoyl-CoA  (cytoplasm)
   Genes: ACSL1
   Evidence: PMID 15292367

61. fatty-acid--CoA ligase (FACOAL246_1), EC 6.2.1.3
   ATP(4-) + coenzyme A(4-) + (6Z,9Z,12Z,15Z,18Z,21Z)-tetracosahexaenoate <-> AMP(2-) + diphosphate(3-) + (6Z,9Z,12Z,15Z,18Z,21Z)-tetracosahexaenoyl-CoA(4-)  (cytoplasm)
   Genes: ACSL1 or ACSL6
   Evidence: PMID 15292367

62. fatty-acid--CoA ligase (n-C26:0) (FACOAL260), EC 6.2.1.3
   ATP(4-) + coenzyme A(4-) + cerotate <-> AMP(2-) + diphosphate(3-) + hexacosanoyl-CoA(4-)  (cytoplasm)
   Genes: ACSL1
   Evidence: PMID 15292367
   Note: cytoplasmic version -NJ

63. EC:6.2.1.3 (r1488)
   ATP(4-) + coenzyme A(4-) + palmitoleate <-> AMP(2-) + diphosphate(3-) + palmitoleoyl-CoA(4-)  (cytoplasm)
   Evidence: PMID 8584017

64. Palmitoyl-CoA:L-carnitine O-palmitoyltransferase Fatty acid metabolism EC:2.3.1.21 (r0445)
   (R)-carnitine + palmitoleoyl-CoA(4-) <-> coenzyme A(4-) + O-palmitoleoylcarnitine  (cytoplasm)
   Evidence: PMID 1735445, 1988962, 2355017, 6361812, 7892212

65. fatty-acid--CoA ligase (palmitate, n-C16:0) (FACOAL160i), EC 6.2.1.3
   ATP(4-) + coenzyme A(4-) + palmitate -> AMP(2-) + diphosphate(3-) + palmitoyl-CoA(4-)  (cytoplasm)
   Genes: ACSL4 or ACSL1 or ACSL3 or ACSL3 or ACSL6 or ACSL6
   Evidence: PMID 1531127
   Note: TV catalyzed by acyl-CoA synthetases

66. RE3075 (RE3075C), EC 6.2.1.24
   ATP(4-) + coenzyme A(4-) + (3S,7R,11R)-phytanate <-> AMP(2-) + diphosphate(3-) + 3(S)-phytanoyl-CoA  (cytoplasm)
   Evidence: PMID 11356164

67. RE3079 (RE3079C)
   ATP(4-) + coenzyme A(4-) + (2R,6S,10S)-pristanate <-> AMP(2-) + diphosphate(3-) + (2R)-pristanoyl-CoA  (cytoplasm)
   Evidence: PMID 11356164

68. RE3160 (RE3160C), EC 6.2.1.3
   ATP(4-) + coenzyme A(4-) + (6Z,9Z,12Z,15Z,18Z)-tetracosapentaenoate <-> AMP(2-) + diphosphate(3-) + (6Z,9Z,12Z,15Z,18Z)-tetracosapentaenoyl-CoA(4-)  (cytoplasm)
   Evidence: PMID 10479480, 9784915
   Note: IT - fixed proton

69. carnitine O-palmitoyltransferase (TETPENT6CPT1), EC 2.3.1.21
   (R)-carnitine + (6Z,9Z,12Z,15Z,18Z)-tetracosapentaenoyl-CoA(4-) -> coenzyme A(4-) + tetracosapentaenoyl carnitine  (cytoplasm)
   Genes: CPT1C or CPT1A or CPT1B

70. fatty-acid--CoA ligase (hexadecenoate) (FACOAL161)
   ATP(4-) + coenzyme A(4-) + palmitoleate -> AMP(2-) + diphosphate(3-) + (E)-hexadec-2-enoyl-CoA(4-)  (cytoplasm)
   Genes: ACSBG2 or ACSL1

71. production of palmitoleoylcarnitine (C161CPT1), EC 2.3.1.21
   (R)-carnitine + (E)-hexadec-2-enoyl-CoA(4-) -> coenzyme A(4-) + O-palmitoleoylcarnitine  (cytoplasm)
   Genes: CPT1C or CPT1A or CPT1B

72. fatty-acid--CoA ligase (stearate, n-C18:0) (FACOAL180i), EC 6.2.1.3
   ATP(4-) + coenzyme A(4-) + stearate -> AMP(2-) + diphosphate(3-) + stearoyl-CoA(4-)  (cytoplasm)
   Genes: ACSL4 or ACSL1 or ACSL3 or ACSL3 or ACSL6 or ACSL6
   Note: TV catalyzed by acyl-CoA synthetases

73. carnitine acyltransferase I (C180CPT1), EC 2.3.1.21
   (R)-carnitine + stearoyl-CoA(4-) -> coenzyme A(4-) + stearoylcarnitine  (cytoplasm)
   Genes: CPT1C or CPT1A or CPT1B
   Evidence: PMID 1988962
   Note: TV (see C160CRN)

74. C181 fatty acid activation (FACOAL181i), EC 6.2.1.3
   ATP(4-) + coenzyme A(4-) + oleate -> AMP(2-) + diphosphate(3-) + oleoyl-CoA(4-)  (cytoplasm)
   Genes: ACSBG2 or ACSL1 or ACSL3 or ACSL4
   Note: TV catalyzed by acyl-CoA synthetases

75. transport of Octadecenoyl-CoA into mitochondrial matrix (C181CPT1), EC 2.3.1.21
   (R)-carnitine + oleoyl-CoA(4-) -> coenzyme A(4-) + (9E)-octadec-9-enoylcarnitine  (cytoplasm)
   Genes: CPT1C or CPT1B or CPT1A or CPT1B or CPT1B or CPT1B
   Evidence: PMID 1988962

76. fatty-acid--CoA ligase (arachidate, n-C20:0) (FACOAL200), EC 6.2.1.3
   ATP(4-) + coenzyme A(4-) + arachidate -> AMP(2-) + diphosphate(3-) + icosanoyl-CoA  (cytoplasm)
   Genes: ACSL1
   Evidence: PMID 15292367

77. carnitine acyltransferase I (ARACHCPT1), EC 2.3.1.21
   (R)-carnitine + icosanoyl-CoA -> coenzyme A(4-) + arachidyl carnitine  (cytoplasm)
   Genes: CPT1C or CPT1A or CPT1B

78. carnitine/acylcarnitine translocase (ARACHCRNt)
   arachidyl carnitine [cytoplasm] + (R)-carnitine [mitochondrion] -> arachidyl carnitine [mitochondrion] + (R)-carnitine [cytoplasm]
   Genes: SLC25A20

79. carnitine acyltransferase I (C160CPT1), EC 2.3.1.21
   (R)-carnitine + palmitoyl-CoA(4-) -> coenzyme A(4-) + O-palmitoyl-L-carnitine  (cytoplasm)
   Genes: CPT1C or CPT1A or CPT1B
   Evidence: PMID 1988962

80. fatty-acid--CoA ligase (FACOAL204), EC 6.2.1.3
   ATP(4-) + coenzyme A(4-) + arachidonate -> AMP(2-) + diphosphate(3-) + arachidonoyl-CoA(4-)  (cytoplasm)
   Genes: ACSL3 or ACSL3 or ACSL1 or ACSL4 or ACSL4 or ACSL6 or ACSL6
   Evidence: PMID 15292367
   Note: rev version so additional rxn doesn't need to be added to "unload" AA NJ. Merged GPR from FACOAL204 and FACOAL204i - (May 2011) IT

81. carnitine C20:4 transferase (C204CPT1), EC 2.3.1.21
   (R)-carnitine + arachidonoyl-CoA(4-) -> coenzyme A(4-) + C20:4 carnitine  (cytoplasm)
   Genes: CPT1C or CPT1A or CPT1B
   Evidence: PMID 1988962

82. arachidonic acid transport into the mitochondria (C204CRNt)
   C20:4 carnitine [cytoplasm] -> C20:4 carnitine [mitochondrion]
   Genes: SLC25A20
   Evidence: PMID 14598172
   Note: TDV C20:4 transport

83. arachidonic acid transport into the mitochondria (C204CPT2)
   coenzyme A(4-) + C20:4 carnitine -> (R)-carnitine + arachidonoyl-CoA(4-)  (mitochondrion)
   Genes: CPT2
   Evidence: PMID 1528846, 1988962
   Note: TDV C20:4 transport

84. RE2985 (RE2985M), EC 1.3.3.6
   dioxygen + arachidonoyl-CoA(4-) -> hydrogen peroxide + 2-trans-cis,cis,cis,cis-4,8,11,14-eicosapentaenoyl-CoA  (mitochondrion)
   Genes: ACOX1
   Evidence: PMID 10407780, 7775433

85. RE2995 (RE2995M), EC 5.3.3.8
   2-trans-cis,cis,cis,cis-4,8,11,14-eicosapentaenoyl-CoA <-> trans-3-cis-5,8,11,14-eicosapentaenoyl-CoA  (mitochondrion)
   Genes: ECI2 or ECI1 or ECH1 or EHHADH
   Evidence: PMID 10407780, 7775433

86. transport of 11-octadecenoyl carnitine into the mitochondrial matrix (OCD11CRNCPT2)
   coenzyme A(4-) + 11Z-Octadecenylcarnitine <-> (R)-carnitine + (11E)-octadecenoyl-CoA(4-)  (mitochondrion)

87. transport of Octadecenoyl-CoA into mitochondrial matrix (OCTDECCPT2)
   coenzyme A(4-) + octadecenoyl carnitine (hypothetical, position of double bond unknown) <-> (R)-carnitine + oleoyl-CoA(4-)  (mitochondrion)
   Genes: CPT2

88. carnitine/acylcarnitine translocase (C160CRNt)
   O-palmitoyl-L-carnitine [cytoplasm] + (R)-carnitine [mitochondrion] -> O-palmitoyl-L-carnitine [mitochondrion] + (R)-carnitine [cytoplasm]
   Genes: SLC25A20
   Evidence: PMID 14598172

89. carnitine O-palmitoyltransferase (C161CPT12), EC 2.3.1.21
   (R)-carnitine + (E)-hexadec-2-enoyl-CoA(4-) -> coenzyme A(4-) + trans-Hexadec-2-enoyl carnitine  (cytoplasm)
   Genes: CPT1C or CPT1A or CPT1B

90. fatty-acid--CoA ligase (FACOAL240), EC 6.2.1.3
   ATP(4-) + coenzyme A(4-) + lignocerate -> AMP(2-) + diphosphate(3-) + tetracosanoyl-CoA(4-)  (cytoplasm)
   Genes: ACSL1
   Evidence: PMID 15292367

91. carnitine O-palmitoyltransferase (LGNCCPT1), EC 2.3.1.21
   (R)-carnitine + tetracosanoyl-CoA(4-) -> coenzyme A(4-) + lignoceryl carnitine  (cytoplasm)
   Genes: CPT1C or CPT1A or CPT1B

92. fatty-acid--CoA ligase (FACOAL241), EC 6.2.1.3
   ATP(4-) + coenzyme A(4-) + (15Z)-tetracosenoate -> AMP(2-) + diphosphate(3-) + (15Z)-tetracosenoyl-CoA(4-)  (cytoplasm)
   Genes: ACSL1
   Evidence: PMID 15292367

93. carnitine O-palmitoyltransferase (NRVNCCPT1), EC 2.3.1.21
   (R)-carnitine + (15Z)-tetracosenoyl-CoA(4-) -> coenzyme A(4-) + Nervonyl carnitine  (cytoplasm)
   Genes: CPT1C or CPT1A or CPT1B

94. fatty-acid--CoA ligase (octanoate, n-C8:0) (FACOAL80i), EC 6.2.1.2
   ATP(4-) + coenzyme A(4-) + octanoate -> AMP(2-) + diphosphate(3-) + octanoyl-CoA(4-)  (cytoplasm)
   Genes: ACSL3
   Note: JLR Also 6.2.1.3

95. production of octanoylcarnitine (C80CPT1)
   (R)-carnitine + octanoyl-CoA(4-) <-> coenzyme A(4-) + O-octanoyl-L-carnitine  (cytoplasm)
   Genes: CPT1C or CPT1A or CPT1B
   Evidence: PMID 20413428, 21083904

96. transport of octanoyl carnitine into the extra cellular space (C8CRNe)
   O-octanoyl-L-carnitine [cytoplasm] -> O-octanoyl-L-carnitine [extracellular space]
   Note: elevated in MCAD

97. Malonyl-CoA-ACP transacylase (MCOATA), EC 2.3.1.85
   malonyl-CoA(5-) + acyl-carrier protein + proton <-> coenzyme A(4-) + carboxyacetyl-[acyl-carrier protein]  (cytoplasm)
   Genes: FASN
   Evidence: PMID 11756679, 15507492

98. Palmitoyl-CoA:L-carnitine O-palmitoyltransferase Fatty acid metabolism EC:2.3.1.21 (r0431)
   malonyl-CoA(5-) + (R)-carnitine + proton <-> coenzyme A(4-) + O-malonylcarnitine  (cytoplasm)
   Genes: CPT1A and CPT2
   Evidence: PMID 1735445, 1988962, 2355017, 6361812, 7892212

99. EC:6.2.1.3 (r1254)
   ATP(4-) + coenzyme A(4-) + all-cis-octadeca-6,9,12,15-tetraenoic acid + 4 FADH2(2-) -> AMP(2-) + diphosphate(3-) + stearoyl-CoA(4-) + 4 FAD  (cytoplasm)
   Genes: SLC27A2 or ACSL6 or ACSL5 or ACSBG2 or ACSL1 or ACSL3 or ACSL4
   Evidence: PMID 8584017

100. activation of adipic acid for formation of adipoyl carnitine (ADPACDAc)
   ATP(4-) + coenzyme A(4-) + adipic acid -> AMP(2-) + diphosphate(3-) + adipoyl-CoA  (cytoplasm)
   Note: dicarboxylic coa synthetase, origin and gene not known

101. production of adipoylcarnitine (C6DCc)
   (R)-carnitine + adipoyl-CoA <-> coenzyme A(4-) + adipoyl carnitine  (cytoplasm)
   Genes: CPT1C or CPT1A or CPT1B

102. transport of adipoyl carnitine into cytosol (C6DCCACT)
   adipoyl carnitine [peroxisome] <-> adipoyl carnitine [cytoplasm]
   Genes: SLC25A20
   Note: acyl carnitines transported by CACT.

103. transport of adipoyl carnitine into the extra cellular fluid (C6DCe)
   adipoyl carnitine [cytoplasm] -> adipoyl carnitine [extracellular space]
   Note: elevated in HMG coA lyase deficiency

104. carnitine acyltransferase I (C100CPT1)
   (R)-carnitine + decanoyl-CoA(4-) <-> coenzyme A(4-) + O-decanoylcarnitine  (cytoplasm)
   Genes: CPT1C or CPT1A or CPT1B
   Evidence: PMID 18075239, 18767270

105. transport of decanoyl carnitine into extra cellular space (C10CRNe)
   O-decanoylcarnitine [cytoplasm] -> O-decanoylcarnitine [extracellular space]
   Note: elevated in MCAD

106. production of decenoylcarnitine (C101CPT1)
   (R)-carnitine + decenoylcoa <-> coenzyme A(4-) + decenoyl carnitine  (cytoplasm)
   Genes: CPT1C or CPT1A or CPT1B
   Evidence: PMID 7551818

107. transport of decenoyl carnitine into extra cellular space (C101CRNe)
   decenoyl carnitine [cytoplasm] -> decenoyl carnitine [extracellular space]
   Note: elevated in MCAD

108. production of decadienoylcarnitine (C102CPT1)
   (R)-carnitine + (2-trans,4-cis)-deca-2,4-dienoyl-CoA <-> coenzyme A(4-) + decadienoyl carnitine + 4 proton  (cytoplasm)
   Genes: CPT1C or CPT1A or CPT1B
   Evidence: PMID 19578400

109. production of sebacoylcarnitine (C10DCc)
   (R)-carnitine + sebacoylcoa <-> coenzyme A(4-) + sebacoyl carnitine  (cytoplasm)
   Genes: CPT1C or CPT1A or CPT1B
   Evidence: PMID 20173117

110. transport of sebacoyl carnitine into cytosol (C10DCCACT)
   sebacoyl carnitine [peroxisome] <-> sebacoyl carnitine [cytoplasm]
   Genes: SLC25A20
   Note: acyl carnitines transported by CACT.

111. transport of sebacoyl carnitine into extra cellular space (C10DCe)
   sebacoyl carnitine [cytoplasm] -> sebacoyl carnitine [extracellular space]
   Evidence: PMID 3119938, 6959231
   Note: elevated levels in urine in case of dicarboxylic aciduria

112. production of 3-OHdecanoylcarnitinec (C10OHc)
   (R)-carnitine + (S)-3-hydroxydecanoyl-CoA(4-) <-> coenzyme A(4-) + 3-hydroxydecanoylcarnitine  (cytoplasm)
   Genes: CPT1C or CPT1A or CPT1B

113. transport of 3-hydroxydecanoyl carnitine into extra cellular space (DECCRNe)
   3-hydroxydecanoylcarnitine [cytoplasm] -> 3-hydroxydecanoylcarnitine [extracellular space]
   Note: increased amounts in MCKAT and SCAD.

114. production of dodecanoylcarnitine (C120CPT1)
   (R)-carnitine + lauroyl-CoA(4-) <-> coenzyme A(4-) + O-lauroyl-L-carnitine  (cytoplasm)
   Genes: CPT1C or CPT1A or CPT1B
   Evidence: PMID 12828998, 3955080, 9498103